Other Amino Acid Metabolism in Escherichia coli DH1
Subsystem of iECDH1ME8569_1439, a genome-scale metabolic model of Escherichia coli DH1. It holds 1 reaction and 1 gene.
The model file names no subsystems; reactions are grouped by the subsystem or pathway that their identifiers have in BiGG, VMH, KEGG or MetaCyc, so a group may be only a fragment of its pathway.

- Choline + NAD+ => Betaine aldehyde + H+ + NADH in the cytosol. Choline dehydrogenase (EC 1.1.1.1), encoded by betA.